Salinomycin biosynthetic gene cluster (DoBISCUIT) (part 2 of 2)

Organism: Streptomyces albus subsp. albus DSM 41398; strain DSM 41398

- salGI (Salino_01010, HE586118 182143-182940, +): putative type II thioesterase. type II thioesterase; 1.4 Other
  PMID 22076845: A late-stage intermediate in salinomycin biosynthesis is revealed by specific mutation in the biosynthetic gene cluster. (Chembiochem. , 2012) Curator's comment: GenBank, UniProtではsalGI と salGII が逆で登録されている。 --- monC gene-based hybridisation probeを使って、Streptomyces albus DSM 41398からsalinomycin(sal)生合成gene clusterを同定。 salGI (265aa) : putative type II thioesterase 配列解析からSalGI と SalGII は、不適切にロードされたacyl鎖や立ち往生しているpolyketide中間体を加水分解して鎖伸長を補助すると提唱されている。 Related Reference ACC H6D579 NITE Salino3_00230 PmId PMID 22156425: Cloning and characterization of the polyether salinomycin biosynthesis gene cluster of Streptomyces albus XM211. (Appl Environ Microbiol. , 2012) Curator's comment: 配列は[H1ZZU3]と全く同じ。株違い。 polyetherに特異的なepoxidaseの配列に基づいた縮重プライマーを用いてStreptomyces albus XM211からsalinomycin(sln)生合成gene clusterを同定。 SlnDI (265aa) : Thioesterase 置換によるslnDI disruption mutantでのsalinomycin産生レベルはwildに似ているが、slnDII disruption mutantでは40-50%減る。 slnDI と slnDII はpolyketide生合成効率を確実にするため、未加工PKS proteinsから伸長できない残基を除去する編集機能を持つと予測される。 ACC Q7BUF9 NITE Rifam_00540 PmId PMID 19103602: Structure and functional analysis of RifR, the type II thioesterase from the rifamycin biosynthetic pathway. (J Biol Chem. , 2009) Curator's comment: Blast 22nd, id55%, 3e-68 Amycolatopsis mediterranei_rifR RifR RifRは、acyl-CoAsよりacyl carrier domainのphosphopantetheinyl armからのacyl unitsをhydrolysisをする(Steady-state kinetics)。 helical lidの運動が、RifR active siteへの基質のアクセスを調節する(立体構造解析)。 RifRはCoA基質よりACP基質への反応を好む。これはtype II thioes
- salE (Salino_01020, HE586118 182981-183796, +): putative dehydratase. C18-19; 3.4 other modification
  PMID 22076845: A late-stage intermediate in salinomycin biosynthesis is revealed by specific mutation in the biosynthetic gene cluster. (Chembiochem. , 2012) PMID 25155178: Site-specific modification of the anticancer and antituberculosis polyether salinomycin by biosynthetic engineering. (Chembiochem. , 2014) Curator's comment: [PMID: 22076845](2012) monC gene-based hybridisation probeを使って、Streptomyces albus DSM 41398からsalinomycin(sal)生合成gene clusterを同定。 salE (271aa) : putative O-methyltransferase 配列解析のみ。 salinomycin構造はmethyltransferaseを必要としないため、salinomycin生合成におけるその役割は不明。 --- [PMID: 25155178](2014) salE deletion mutantではsalinomycin産生がなくなり、C18=C19 cis二重結合が立体特異的にC19-OH基で置換されている新規salinomycin類似体が得られた。この結果から、SalEを新規dehydrataseとして同定。 Related Reference ACC H6D580 NITE Salino3_00240 PmId PMID 22156425: Cloning and characterization of the polyether salinomycin biosynthesis gene cluster of Streptomyces albus XM211. (Appl Environ Microbiol. , 2012) PMID 26096919: Formation of the Delta(18,19) Double Bond and Bis(spiroacetal) in Salinomycin Is Atypically Catalyzed by SlnM, a Methyltransferase-like Enzyme. (Angew Chem Int Ed Engl. , 2015) Curator's comment: 配列は[H1ZZU4]と全く同じ。株違い。 --- [PMID: 22156425](2012) polyetherに特異的なepoxidaseの配列に基づいた縮重プライマーを用いてStreptomyces albus XM211からsalinomycin(sln)生合成gene clusterを同定。 SlnM (271aa) : O-Methyltransferase 配列解析からO-methyltransferaseであると予測されたが、XM211の発酵抽出物でのLC-MS解析において、メチル化されたsalinomycinは検出されていない。 予備実験として行なった置換によるslnM disruption mutantで、salinomycinのピークは消失
- salF (Salino_01030, HE586118 184272-183991, -): putative ferredoxin. 4.5 electron carrier
  PMID 22076845: A late-stage intermediate in salinomycin biosynthesis is revealed by specific mutation in the biosynthetic gene cluster. (Chembiochem. , 2012) Curator's comment: monC gene-based hybridisation probeを使って、Streptomyces albus DSM 41398からsalinomycin(sal)生合成gene clusterを同定。 salF (93aa) : ferredoxin 詳細コメントなし。 Related Reference ACC H6D581 NITE Salino3_00250 PmId PMID 22156425: Cloning and characterization of the polyether salinomycin biosynthesis gene cluster of Streptomyces albus XM211. (Appl Environ Microbiol. , 2012) Curator's comment: 配列は[H1ZZU5]と全く同じ。株違い。 polyetherに特異的なepoxidaseの配列に基づいた縮重プライマーを用いてStreptomyces albus XM211からsalinomycin(sln)生合成gene clusterを同定。 SlnE (93aa) : Ferredoxin P450 monooxygenase SlnFとferredoxin SlnEはC-20でのhydroxylationを成し遂げるようだ。 しかし、置換によるslnF mutantはsalinomycin産生性を完全に失ったので、SlnFによるhydroxylationは成熟したpolyketide鎖がACPから放出される前に起こるかもしれない。 Family/Domain FD IPR001080 Curator's comment: [IPR001080] 3Fe-4S ferredoxin (Family) function: electron carrier activity, iron ion binding
- salD (Salino_01040, HE586118 185492-184269, -): putative cytochrome P450. 3.3 modification reduction
  PMID 22076845: A late-stage intermediate in salinomycin biosynthesis is revealed by specific mutation in the biosynthetic gene cluster. (Chembiochem. , 2012) Curator's comment: monC gene-based hybridisation probeを使って、Streptomyces albus DSM 41398からsalinomycin(sal)生合成gene clusterを同定。 salD (393aa) : cytochrome P450 C-20でのhydroxylationはcytochrome P450 SalDによって触媒されると提唱される。 Related Reference ACC H6D582 NITE Salino3_00260 PmId PMID 22156425: Cloning and characterization of the polyether salinomycin biosynthesis gene cluster of Streptomyces albus XM211. (Appl Environ Microbiol. , 2012) Curator's comment: 配列は[H1ZZU6]と全く同じ。株違い。 polyetherに特異的なepoxidaseの配列に基づいた縮重プライマーを用いてStreptomyces albus XM211からsalinomycin(sln)生合成gene clusterを同定。 SlnF (407aa) : Cytochrome P450 P450 monooxygenase SlnFとferredoxin SlnEはC-20でのhydroxylationを成し遂げるようだ。 しかし、置換によるslnF mutantはsalinomycin産生性を完全に失ったので、SlnFによるhydroxylationは成熟したpolyketide鎖がACPから放出される前に起こるかもしれない。 ACC Q59523 PmId PMID 7808395: Characterization and expression of a P-450-like mycinamicin biosynthesis gene using a novel Micromonospora-Escherichia coli shuttle cosmid vector. (Mol Gen Genet. , 1994) Curator's comment: Blast 11th, id48%, 3e-96 Micromonospora griseorubida_mycG P-450-like protein abstract: 塩基配列と変異の解析から、single P-450-like proteinがhydroxylation and epoxidation 両方の反応を触媒すると示唆される。 ACC Q331R5 PmId PMID 21069297: Identification and characterization of gerPI and gerPII involved in epoxidation and hydroxylation of dihydrochalcolactone in Streptomyces s
- salH (Salino_01050, HE586118 185669-186628, +): putative ABC transporter ATP-binding protein. 4.3 transport
  PMID 22076845: A late-stage intermediate in salinomycin biosynthesis is revealed by specific mutation in the biosynthetic gene cluster. (Chembiochem. , 2012) Curator's comment: monC gene-based hybridisation probeを使って、Streptomyces albus DSM 41398からsalinomycin(sal)生合成gene clusterを同定。 salH (319aa) : putative salinomycin export 詳細コメントなし。 Related Reference ACC Q54406 PmId PMID 8196549: ( , ) Curator's comment: Blast 45th, id64%, 1e-102 Streptomyces longisporoflavus_TnrB2 TnrB2 protein Streptomyces longisporoflavusで、tetronasin-resistance determinantのスクリーニング。 まず2つのdeterminantが見つかりtnrB (ptetR51)、tnrA (ptetR11)と名付けた。Streptomyces albusにクローニングしたところ、tnrB (ptetR51)の方だけがtetronasin抵抗性を示した。 tnrB determinantを更に解析したところ、ORF1, 2, 3が見つかった。ORF2(TnrB2)の産物はABC superfamilyのATP-binding domainsに著しい類似性があり、ORF3(TnrB3)はhydrophobic protein をコードしているだろうと思われた。 tnrBによるtetronasin resistanceのメカニズムはATP-dependent efflux systemだろう。 ACC H6D583 NITE Salino3_00270 PmId PMID 22156425: Cloning and characterization of the polyether salinomycin biosynthesis gene cluster of Streptomyces albus XM211. (Appl Environ Microbiol. , 2012) Curator's comment: 配列は[H1ZZU7]と全く同じ。株違い。 polyetherに特異的なepoxidaseの配列に基づいた縮重プライマーを用いてStreptomyces albus XM211からsalinomycin(sln)生合成gene clusterを同定。 SlnTI (319aa) : ABC transporter ATP-binding protein 配列解析のみ。 SlnTI と SlnTII はおそらく産生株S. albus XM211にsalinomycin抵抗性を与える。 Family/Domain FD IPR003439 Curator's comment: [IPR003439] ABC transporter-like (Domain) Molecular Function; ATP binding, ATPase activit
- salI (Salino_01060, HE586118 186625-188265, +): putative ABC transporter permease protein. 4.3 transport
  PMID 22076845: A late-stage intermediate in salinomycin biosynthesis is revealed by specific mutation in the biosynthetic gene cluster. (Chembiochem. , 2012) Curator's comment: monC gene-based hybridisation probeを使って、Streptomyces albus DSM 41398からsalinomycin(sal)生合成gene clusterを同定。 salI (546aa) : putative salinomycin export 詳細コメントなし。 Related Reference ACC Q54407 PmId PMID 8196549: ( , ) Curator's comment: Blast 100th, id39%, 2e-35, C末200aaほど足りない Streptomyces longisporoflavus_TnrB3 TnrB3 protein Streptomyces longisporoflavusで、tetronasin-resistance determinantのスクリーニング。 まず2つのdeterminantが見つかりtnrB (ptetR51)、tnrA (ptetR11)と名付けた。Streptomyces albusにクローニングしたところ、tnrB (ptetR51)の方だけがtetronasin抵抗性を示した。 tnrB determinantを更に解析したところ、ORF1, 2, 3が見つかった。ORF2(TnrB2)の産物はABC superfamilyのATP-binding domainsに著しい類似性があり、ORF3(TnrB3)はhydrophobic protein をコードしているだろうと思われた。 tnrBによるtetronasin resistanceのメカニズムはATP-dependent efflux systemだろう。 ACC H6D584 NITE Salino3_00280 PmId PMID 22156425: Cloning and characterization of the polyether salinomycin biosynthesis gene cluster of Streptomyces albus XM211. (Appl Environ Microbiol. , 2012) Curator's comment: 配列は[H1ZZU8]と全く同じ。株違い。 polyetherに特異的なepoxidaseの配列に基づいた縮重プライマーを用いてStreptomyces albus XM211からsalinomycin(sln)生合成gene clusterを同定。 SlnTII (546aa) : ABC transporter efflux pump 配列解析のみ。 SlnTI と SlnTII はおそらく産生株S. albus XM211にsalinomycin抵抗性を与える。
- salBI (Salino_01070, HE586118 188886-188437, -): putative epoxide hydrolase/cyclase. 3.4 other modification
  PMID 22076845: A late-stage intermediate in salinomycin biosynthesis is revealed by specific mutation in the biosynthetic gene cluster. (Chembiochem. , 2012) Curator's comment: monC gene-based hybridisation probeを使って、Streptomyces albus DSM 41398からsalinomycin(sal)生合成gene clusterを同定。 salBI (149aa) : epoxide hydrolase/cyclase MonB-like epoxide hydrolasesは、他のpolyether gene clusterで1〜2つコードされるのに対し、sal clusterでは3つある。このうちsalBI と salBII を一緒に削除してもsalinomycin産生量に変化なし。 残るSalBIII がこれらの欠損を代償するかどうかは確認されていない。 Related Reference ACC H6D585 NITE Salino3_00290 PmId PMID 22156425: Cloning and characterization of the polyether salinomycin biosynthesis gene cluster of Streptomyces albus XM211. (Appl Environ Microbiol. , 2012) Curator's comment: 配列は[H1ZZU9]と全く同じ。株違い。 polyetherに特異的なepoxidaseの配列に基づいた縮重プライマーを用いて、Streptomyces albus XM211からsalinomycin(sln)生合成gene clusterを同定。 SlnBII (149aa) : Epoxide hydrolase slnBII と slnBIII はputative epoxide hydrolase genesであり、8bpのオーバーラップがある。 置換によるslnBII, slnBIII の各mutantではsalinomycin非検出。 slnBI mutantと違って、retention timeの短い新規ピークあり。 提唱されているsalinomycin生合成経路において、SlnBII と SlnBIII はepoxide-opening と閉環反応に割り当てられている。 ACC B6ZK72 NITE Lasal_00210 PmId PMID 18710235: Epoxide hydrolase Lsd19 for polyether formation in the biosynthesis of lasalocid A: direct experimental evidence on polyene-polyepoxide hypothesis in polyether biosynthesis. (J Am Chem Soc. , 2008) PMID 21375229: Enzymatic epoxide-opening cascades catalyzed by a pair of epoxide hydrolases in the ionophore polyether bi
- salBII (Salino_01080, HE586118 189340-188879, -): putative epoxide hydrolase/cyclase. 3.4 other modification
  PMID 22076845: A late-stage intermediate in salinomycin biosynthesis is revealed by specific mutation in the biosynthetic gene cluster. (Chembiochem. , 2012) Curator's comment: monC gene-based hybridisation probeを使って、Streptomyces albus DSM 41398からsalinomycin(sal)生合成gene clusterを同定。 salBII (153aa) : epoxide hydrolase/cyclase MonB-like epoxide hydrolasesは、他のpolyether gene clusterで1〜2つコードされるのに対し、sal clusterでは3つある。このうちsalBI と salBII を一緒に削除してもsalinomycin産生量に変化なし。 残るSalBIII がこれらの欠損を代償するかどうかは確認されていない。 Related Reference ACC H6D586 NITE Salino3_00300 PmId PMID 22156425: Cloning and characterization of the polyether salinomycin biosynthesis gene cluster of Streptomyces albus XM211. (Appl Environ Microbiol. , 2012) Curator's comment: 配列は[H1ZZV0]と全く同じ。株違い。 polyetherに特異的なepoxidaseの配列に基づいた縮重プライマーを用いて、Streptomyces albus XM211からsalinomycin(sln)生合成gene clusterを同定。 SlnBIII (153aa) : Epoxide hydrolase slnBII と slnBIII はputative epoxide hydrolase genesであり、8bpのオーバーラップがある。 slnBII, slnBIII mutantではsalinomycin非検出。 slnBI mutantと違って、retention timeの短い新規ピークあり。 提唱されているsalinomycin生合成経路において、SlnBII と SlnBIII はepoxide-opening と閉環反応に割り当てられている。 ACC B6ZK72 NITE Lasal_00210 PmId PMID 18710235: Epoxide hydrolase Lsd19 for polyether formation in the biosynthesis of lasalocid A: direct experimental evidence on polyene-polyepoxide hypothesis in polyether biosynthesis. (J Am Chem Soc. , 2008) PMID 21375229: Enzymatic epoxide-opening cascades catalyzed by a pair of epoxide hydrolases in the ionophore polyether biosynt
- salC (Salino_01090, HE586118 189520-190974, +): putative epoxidase. 3.3 modification reduction
  PMID 22076845: A late-stage intermediate in salinomycin biosynthesis is revealed by specific mutation in the biosynthetic gene cluster. (Chembiochem. , 2012) Curator's comment: monC gene-based hybridisation probeを使ってsalinomycin(sal)生合成gene clusterを同定。 salC (2312aa): epoxidase salCのin-frame deletionによりsalinomycin産生がなくなる。 相補により回復することも確認している。 salC deletion mutantの産物はtetrahydropyran ring Aを含むdiene化合物だったので、C2-C3でのdehydrationと後に続く環化がPKSからのpolyketide鎖放出の前に起こると暗示される。 Related Reference ACC B5M9L6 NITE Lasal_00200 PmId PMID 22506807: Sequential enzymatic epoxidation involved in polyether lasalocid biosynthesis. (J Am Chem Soc. , 2012) PMID 23796908: Biosynthetic machinery of ionophore polyether lasalocid: enzymatic construction of polyether skeleton. (Curr Opin Chem Biol. , 2013) Curator's comment: Blast id54% Streptomyces lasaliensis ATCC 35851_lsd18 Putative epoxidase GenBank,UniprotではATCC31180と登録されているが、clusterの報告論文[PMID:19129623]ではATCC35851であるとされている。 --- [PMID:22506807](2012) Lsd18がprelasalocidのbisepoxylasalocidへのsequential epoxydationに関与するようだ。 酵素学的エポキシ化反応の解析。 --- [PMID:23796908](2013) Lsd18,Lsd19について続報有り。abstract only. ACC B5M9L6 NITE Lasal2_00240 PmId PMID 19025863: Analysis of specific mutants in the lasalocid gene cluster: evidence for enzymatic catalysis of a disfavoured polyether ring closure. (Chembiochem. , 2008) Curator's comment: Blast id54% Streptomyces lasaliensis NRRL3382R(ATCC 31180)_lasC Putative epoxidase S. lasaliensis ATCC31180におけるLasalocid生合成gene clusterの報告。 lasC 
- salJ (Salino_01100, HE586118 191504-194224, +): putative LuxR family transcriptional regulator. 4.1 transcriptional regulator
  PMID 22076845: A late-stage intermediate in salinomycin biosynthesis is revealed by specific mutation in the biosynthetic gene cluster. (Chembiochem. , 2012) Curator's comment: monC gene-based hybridisation probeを使ってsalinomycin(sal)生合成gene clusterを同定。 salJ (906aa) : regulatory 詳細記載なし。 Related Reference ACC H6D588 NITE Salino3_00320 PmId PMID 22156425: Cloning and characterization of the polyether salinomycin biosynthesis gene cluster of Streptomyces albus XM211. (Appl Environ Microbiol. , 2012) Curator's comment: 配列は[H1ZZV2]と全く同じ。株違い。 polyetherに特異的なepoxidaseの配列に基づいた縮重プライマーを用いてStreptomyces albus XM211からsalinomycin(sln)生合成gene clusterを同定。 SlnR (906aa) : LuxR family transcriptional regulator SlnRはlasalocid gene clusterにあるLas4に似ていて、transcriptional regulatorsのLuxR familyに属する。 遺伝子置換によるslnRの不活化でsalinomycin産生は廃止されたため、SlnRはsalinomycin生合成のpositive pathway-specific regulatorであることが明らかに示された。 ACC Q9S0N8 NITE Aver_00010 PmId PMID 10449723: Organization of the biosynthetic gene cluster for the polyketide anthelmintic macrolide avermectin in Streptomyces avermitilis. (Proc Natl Acad Sci U S A. , 1999) PMID 19148632: Characterization of a regulatory gene, aveR, for the biosynthesis of avermectin in Streptomyces avermitilis. (Appl Microbiol Biotechnol. , 2009) PMID 20012992: The pathway-specific regulator AveR from Streptomyces avermitilis positively regulates avermectin production while it negatively affects oligomycin biosynthesis. (Mol Genet Genomics. , 2010) Curator's comment: Blast 4th, id
- salGII (Salino_01110, HE586118 194452-195213, +): putative type II thioesterase. type II thioesterase; 1.4 Other
  PMID 22076845: A late-stage intermediate in salinomycin biosynthesis is revealed by specific mutation in the biosynthetic gene cluster. (Chembiochem. , 2012) Curator's comment: GenBank, UniProtではsalGI と salGII が逆で登録されている。 --- monC gene-based hybridisation probeを使って、Streptomyces albus DSM 41398からsalinomycin(sal)生合成gene clusterを同定。 salGII (253aa) : putative type II thioesterase 配列解析からSalGI と SalGII は、不適切にロードされたacyl鎖や立ち往生しているpolyketide中間体を加水分解して鎖伸長を補助すると提唱されている。 Related Reference ACC H6D589 NITE Salino3_00330 PmId PMID 22156425: Cloning and characterization of the polyether salinomycin biosynthesis gene cluster of Streptomyces albus XM211. (Appl Environ Microbiol. , 2012) Curator's comment: 配列は[H1ZZV3]と全く同じ。株違い。 polyetherに特異的なepoxidaseの配列に基づいた縮重プライマーを用いてStreptomyces albus XM211からsalinomycin(sln)生合成gene clusterを同定。 SlnDII (253aa) : Thioesterase 置換によるslnDI disruption mutantでのsalinomycin産生レベルはwildに似ているが、slnDII disruption mutantでは40-50%減る。 slnDI と slnDII はpolyketide生合成効率を確実にするため、未加工PKS proteinsから伸長できない残基を除去する編集機能を持つと予測される。 ACC Q7BUF9 NITE Rifam_00540 PmId PMID 19103602: Structure and functional analysis of RifR, the type II thioesterase from the rifamycin biosynthetic pathway. (J Biol Chem. , 2009) Curator's comment: Blast 18th, id42%, 6e-37 Amycolatopsis mediterranei_rifR RifR RifRは、acyl-CoAsよりacyl carrier domainのphosphopantetheinyl armからのacyl unitsをhydrolysisをする(Steady-state kinetics)。 helical lidの運動が、RifR active siteへの基質のアクセスを調節する(立体構造解析)。 RifRはCoA基質よりACP基質への反応を好む。これはtype II thio
- salX (Salino_01120, HE586118 195365-197158, +): non-ribosomal peptide synthetase. 1.2 NRPS
  PMID 22076845: A late-stage intermediate in salinomycin biosynthesis is revealed by specific mutation in the biosynthetic gene cluster. (Chembiochem. , 2012) Curator's comment: monC gene-based hybridisation probeを使って、Streptomyces albus DSM 41398からsalinomycin(sal)生合成gene clusterを同定。 salX (597aa): non-ribosomal peptide synthase C, PCP monensinなどのpolyether生合成では、discrete KS (KSX)が最終moduleの終末ACPに特異的に結合し、完全長polyketide鎖をdiscrete ACP (ACPX)へ移し、そこでoxidative cyclisationが起こることが報告されている。 sal clusterにおけるKSX候補は、PKSのC末ACPにfusionしている(SalAIX)。 ACPX候補はSalXである。SalXのN末に見られるNRPSの典型的なC domainは、active site His138がArgによって置換されており縮合活性がないようだ。 Related Reference ACC H6D590 NITE Salino3_00340 PmId PMID 22156425: Cloning and characterization of the polyether salinomycin biosynthesis gene cluster of Streptomyces albus XM211. (Appl Environ Microbiol. , 2012) Curator's comment: Streptomyces albus XM211_orf13 Putative peptide synthetase position 558までは[H1ZZV4]と配列が完全一致。 position 559以降は相同性なし、C末余る。 --- [PMID: 22156425] polyetherに特異的なepoxidaseの配列に基づいた縮重プライマーを用いて、Streptomyces albus XM211からsalinomycin(sln)生合成gene clusterを同定。 Orf13 (862aa) : Peptide synthetase orf13を置換により不活化してもsalinomycin生産性に変化なし。
- Salino_01130 (HE586118 197435-197211, -): hypothetical protein. 5.4 hypothetical protein
  note: orf4
  PMID 22076845: A late-stage intermediate in salinomycin biosynthesis is revealed by specific mutation in the biosynthetic gene cluster. (Chembiochem. , 2012) Curator's comment: monC gene-based hybridisation probeを使って、Streptomyces albus DSM 41398からsalinomycin(sal)生合成gene clusterを同定。 orf4 (74aa) : unknown 詳細記載なし。
- Salino_01140 (HE586118 198016-197795, -): hypothetical protein. 5.4 hypothetical protein
  note: orf5
  PMID 22076845: A late-stage intermediate in salinomycin biosynthesis is revealed by specific mutation in the biosynthetic gene cluster. (Chembiochem. , 2012) Curator's comment: monC gene-based hybridisation probeを使って、Streptomyces albus DSM 41398からsalinomycin(sal)生合成gene clusterを同定。 orf5 (73aa) : unknown 詳細記載なし。
- Salino_01150 (HE586118 198264-198016, -): hypothetical protein. 5.4 hypothetical protein
  note: orf6
  PMID 22076845: A late-stage intermediate in salinomycin biosynthesis is revealed by specific mutation in the biosynthetic gene cluster. (Chembiochem. , 2012) Curator's comment: monC gene-based hybridisation probeを使って、Streptomyces albus DSM 41398からsalinomycin(sal)生合成gene clusterを同定。 orf6 (73aa) : unknown 詳細記載なし。 Related Reference ACC H6D591 NITE Salino3_00350 PmId PMID 22156425: Cloning and characterization of the polyether salinomycin biosynthesis gene cluster of Streptomyces albus XM211. (Appl Environ Microbiol. , 2012) Curator's comment: 配列は[H1ZZV7]と全く同じ。株違い。 このORFの周辺は遺伝子編成が少し異なる。 --- [PMID: 22156425] polyetherに特異的なepoxidaseの配列に基づいた縮重プライマーを用いて、Streptomyces albus XM211からsalinomycin(sln)生合成gene clusterを同定。 Orf14 (82aa) : Hypothetical protein orf14-orf17を削除すると、salinomycin産生はwildの45%に低下した。 この結果はSARP family transcriptional regulator gene orf15が削除されたためと考えられている。
- salU (Salino_01160, HE586118 199166-198441, -): putative transcriptional regulator(fragment). SARP family; 4.1 transcriptional regulator

PKS Type: TypeI modular
Starter Unit: malonyl-CoA
Chain Length: 15
Sugar Unit: none
Classification: Polyether
Activity: Antibacterial, Antiprotozoal, Antitumor, Ionophore
Composition: C42H70O11, Salinomycin2

References
A late-stage intermediate in salinomycin biosynthesis is revealed by specific mutation in the biosynthetic gene cluster. Yurkovich ME, Tyrakis PA, Hong H, Sun Y, Samborskyy M, Kamiya K, Leadlay PF. Chembiochem. 13 (2012) 66-71, PMID 22076845
Site-specific modification of the anticancer and antituberculosis polyether salinomycin by biosynthetic engineering. Luhavaya H, Williams SR, Hong H, Gonzaga de Oliveira L, Leadlay PF. Chembiochem. 15 (2014) 2081-5, PMID 25155178
Enzymology of Pyran Ring A Formation in Salinomycin Biosynthesis. Luhavaya H, Dias MV, Williams SR, Hong H, de Oliveira LG, Leadlay PF. Angew Chem Int Ed Engl. 54 (2015) 13622-5, PMID 26377145
Direct cloning and heterologous expression of the salinomycin biosynthetic gene cluster from Streptomyces albus DSM41398 in Streptomyces coelicolor A3(2). Yin J, Hoffmann M, Bian X, Tu Q, Yan F, Xia L, Ding X, Stewart AF, Muller R, Fu J, Zhang Y. Sci Rep. 5 (2015) 15081, PMID 26459865